Pathway: protein glycosylation
Organism: Gibberella zeae (strain ATCC MYA-4620 / CBS 123657 / FGSC 9075 / NRRL 31084 / PH-1) (Wheat head blight fungus) (Fusarium graminearum)

Class: Protein modification

Member: Dol-P-Glc:Glc(2)Man(9)GlcNAc(2)-PP-Dol alpha-1,2-glucosyltransferase, gene ALG10, UniProt Q4HZE0, EC 2.4.1.256
  an alpha-D-Glc-(1->3)-alpha-D-Glc-(1->3)-alpha-D-Man-(1->2)-alpha-D-Man-(1->2)-alpha-D-Man-(1->3)-[alpha-D-Man-(1->2)-alpha-D-Man-(1->3)-[alpha-D-Man-(1->2)-alpha-D-Man-(1->6)]-alpha-D-Man-(1->6)]-beta-D-Man-(1->4)-beta-D-GlcNAc-(1->4)-alpha-D-GlcNAc-diphospho-di-trans,poly-cis-dolichol + a di-trans,poly-cis-dolichyl beta-D-glucosyl phosphate => a alpha-D-Glc-(1->2)-alpha-D-Glc-(1->3)-alpha-D-Glc-(1->3)-alpha-D-Man-(1->2)-alpha-D-Man-(1->2)-alpha-D-Man-(1->3)-[alpha-D-Man-(1->2)-alpha-D-Man-(1->3)-[alpha-D-Man-(1->2)-alpha-D-Man-(1->6)]-alpha-D-Man-(1->6)]-beta-D-Man-(1->4)-beta-D-GlcNAc-(1->4)-alpha-D-GlcNAc-diphospho-di-trans,poly-cis-dolichol + a di-trans,poly-cis-dolichyl phosphate + H(+) [RHEA:29543]
  Location: Endoplasmic reticulum membrane; Multi-pass membrane protein
  Function: Dol-P-Glc:Glc(2)Man(9)GlcNAc(2)-PP-Dol alpha-1,2-glucosyltransferase that operates in the biosynthetic pathway of dolichol-linked oligosaccharides, the glycan precursors employed in protein asparagine (N)-glycosylation. The assembly of dolichol-linked oligosaccharides begins on the cytosolic side of the endoplasmic reticulum membrane and finishes in its lumen. The sequential addition of sugars to dolichol pyrophosphate produces dolichol-linked oligosaccharides containing fourteen sugars, including two GlcNAcs, nine mannoses and three glucoses. Once assembled, the oligosaccharide is transferred from the lipid to nascent proteins by oligosaccharyltransferases. In the lumen of the endoplasmic reticulum, adds the third and last glucose residue from dolichyl phosphate glucose (Dol-P-Glc) onto the lipid-linked oligosaccharide intermediate Glc(2)Man(9)GlcNAc(2)-PP-Dol to produce Glc(3)Man(9)GlcNAc(2)-PP-Dol.
  Evidence for the pathway: by similarity
Member: Dolichyl pyrophosphate Glc1Man9GlcNAc2 alpha-1,3-glucosyltransferase, gene ALG8, UniProt Q4IJT0, EC 2.4.1.265
  an alpha-D-Glc-(1->3)-alpha-D-Man-(1->2)-alpha-D-Man-(1->2)-alpha-D-Man-(1->3)-[alpha-D-Man-(1->2)-alpha-D-Man-(1->3)-[alpha-D-Man-(1->2)-alpha-D-Man-(1->6)]-alpha-D-Man-(1->6)]-beta-D-Man-(1->4)-beta-D-GlcNAc-(1->4)-alpha-D-GlcNAc-diphospho-di-trans,poly-cis-dolichol + a di-trans,poly-cis-dolichyl beta-D-glucosyl phosphate => an alpha-D-Glc-(1->3)-alpha-D-Glc-(1->3)-alpha-D-Man-(1->2)-alpha-D-Man-(1->2)-alpha-D-Man-(1->3)-[alpha-D-Man-(1->2)-alpha-D-Man-(1->3)-[alpha-D-Man-(1->2)-alpha-D-Man-(1->6)]-alpha-D-Man-(1->6)]-beta-D-Man-(1->4)-beta-D-GlcNAc-(1->4)-alpha-D-GlcNAc-diphospho-di-trans,poly-cis-dolichol + a di-trans,poly-cis-dolichyl phosphate + H(+) [RHEA:31307]
  Location: Endoplasmic reticulum membrane; Multi-pass membrane protein
  Evidence for the pathway: by similarity
